CBS and the trans-sulfuration pathway of the methionine cycle
S-Adenosyl-l-methionine Modulates CO and NO• Binding to the Human H2S-generating Enzyme Cystathionine β-Synthase. João B. Vicente, et al. J Biol Chem. 2016 Jan 8;291(2):572-581. PMC4705378, FIGURE 1

CBS and the trans-sulfuration pathway of the methionine cycle. CBS catalyzes the condensation of homocysteine (Hcy) with cysteine (Cys) or serine (Ser) forming cystathionine (Cysth) and either H2S or H2O. CBS can also catalyze the conversion of Cys into Ser or lanthionine (Lanth) with concomitant production of H2S. CBS is allosterically activated by AdoMet and inhibited by NO• and CO. Met, methionine; MAT, methionine adenosyltransferase; MT, methyltransferases (involved in methylation reactions); SAHH, S-adenosyl-l-homocysteine hydrolase; CGL, cystathionine γ-lyase; GSH, glutathione.
